5-methylselenylmethyl-2'-deoxyuridine
Homo sapiens, Comparative Toxicogenomics Database, MeSH C558288

5-methylselenylmethyl-2'-deoxyuridine results in increased cleavage of protein:
- BID, PARP1 (PMID 22002103)

5-methylselenylmethyl-2'-deoxyuridine results in decreased expression of protein:
- BIRC2, BIRC3 (PMID 22002103)

5-methylselenylmethyl-2'-deoxyuridine affects the localization of protein:
- AIFM1 (PMID 22002103)

5-methylselenylmethyl-2'-deoxyuridine results in increased activity of protein:
- BAX (PMID 22002103)

5-methylselenylmethyl-2'-deoxyuridine results in increased phosphorylation of protein:
- H2AX (PMID 22002103)

Interactions in context:
- 5-methylselenylmethyl-2'-deoxyuridine results in increased cleavage of and results in increased activity of CASP2 protein (PMID 22002103)
- CASP2 protein affects the reaction [5-methylselenylmethyl-2'-deoxyuridine results in increased activity of CASP3 protein] (PMID 22002103)
- 1,2-Dihydroxybenzene-3,5-Disulfonic Acid Disodium Salt inhibits the reaction [5-methylselenylmethyl-2'-deoxyuridine results in increased cleavage of and results in increased activity of CASP3 protein] (PMID 22002103)
- 5-methylselenylmethyl-2'-deoxyuridine results in increased cleavage of and results in increased activity of CASP3 protein (PMID 22002103)
- Acetylcysteine inhibits the reaction [5-methylselenylmethyl-2'-deoxyuridine results in increased cleavage of and results in increased activity of CASP3 protein] (PMID 22002103)
- benzoylcarbonyl-aspartyl-glutamyl-valyl-aspartyl-fluoromethyl ketone inhibits the reaction [5-methylselenylmethyl-2'-deoxyuridine results in increased activity of CASP3 protein] (PMID 22002103)
- benzoylcarbonyl-valyl-aspartyl-valyl-alanyl-aspartyl-fluoromethyl ketone inhibits the reaction [5-methylselenylmethyl-2'-deoxyuridine results in increased activity of CASP3 protein] (PMID 22002103)
- benzyloxycarbonyl-isoleucyl-glutamyl-threonyl-aspartic acid fluoromethyl ketone inhibits the reaction [5-methylselenylmethyl-2'-deoxyuridine results in increased activity of CASP3 protein] (PMID 22002103)
- benzyloxycarbonyl-leucyl-glutamyl-histidyl-aspartic acid fluoromethyl ketone inhibits the reaction [5-methylselenylmethyl-2'-deoxyuridine results in increased activity of CASP3 protein] (PMID 22002103)
- CASP8 protein affects the reaction [5-methylselenylmethyl-2'-deoxyuridine results in increased activity of CASP3 protein] (PMID 22002103)
- CASP9 protein affects the reaction [5-methylselenylmethyl-2'-deoxyuridine results in increased activity of CASP3 protein] (PMID 22002103)
- Quercetin inhibits the reaction [5-methylselenylmethyl-2'-deoxyuridine results in increased cleavage of and results in increased activity of CASP3 protein] (PMID 22002103)
- 5-methylselenylmethyl-2'-deoxyuridine results in increased cleavage of and results in increased activity of CASP8 protein (PMID 22002103)
- 1,2-Dihydroxybenzene-3,5-Disulfonic Acid Disodium Salt inhibits the reaction [5-methylselenylmethyl-2'-deoxyuridine results in increased cleavage of CASP9 protein] (PMID 22002103)
- 5-methylselenylmethyl-2'-deoxyuridine results in increased cleavage of and results in increased activity of CASP9 protein (PMID 22002103)
- Acetylcysteine inhibits the reaction [5-methylselenylmethyl-2'-deoxyuridine results in increased cleavage of CASP9 protein] (PMID 22002103)
- Quercetin inhibits the reaction [5-methylselenylmethyl-2'-deoxyuridine results in increased cleavage of CASP9 protein] (PMID 22002103)
- 1,2-Dihydroxybenzene-3,5-Disulfonic Acid Disodium Salt inhibits the reaction [5-methylselenylmethyl-2'-deoxyuridine results in increased cleavage of PARP1 protein] (PMID 22002103)
- Acetylcysteine inhibits the reaction [5-methylselenylmethyl-2'-deoxyuridine results in increased cleavage of PARP1 protein] (PMID 22002103)
- Quercetin inhibits the reaction [5-methylselenylmethyl-2'-deoxyuridine results in increased cleavage of PARP1 protein] (PMID 22002103)

Effects on cell and tissue processes:
- 1,2-Dihydroxybenzene-3,5-Disulfonic Acid Disodium Salt inhibits the reaction [5-methylselenylmethyl-2'-deoxyuridine results in increased apoptotic process], in HL-60 Cells (PMID 22002103)
- 5-methylselenylmethyl-2'-deoxyuridine results in increased apoptotic process, in HL-60 Cells (PMID 22002103)
- Acetylcysteine inhibits the reaction [5-methylselenylmethyl-2'-deoxyuridine results in increased apoptotic process], in HL-60 Cells (PMID 22002103)
- benzoylcarbonyl-aspartyl-glutamyl-valyl-aspartyl-fluoromethyl ketone inhibits the reaction [5-methylselenylmethyl-2'-deoxyuridine results in increased apoptotic process], in HL-60 Cells (PMID 22002103)
- benzoylcarbonyl-valyl-aspartyl-valyl-alanyl-aspartyl-fluoromethyl ketone inhibits the reaction [5-methylselenylmethyl-2'-deoxyuridine results in increased apoptotic process], in HL-60 Cells (PMID 22002103)
- benzyloxycarbonyl-isoleucyl-glutamyl-threonyl-aspartic acid fluoromethyl ketone inhibits the reaction [5-methylselenylmethyl-2'-deoxyuridine results in increased apoptotic process], in HL-60 Cells (PMID 22002103)
- benzyloxycarbonyl-leucyl-glutamyl-histidyl-aspartic acid fluoromethyl ketone inhibits the reaction [5-methylselenylmethyl-2'-deoxyuridine results in increased apoptotic process], in HL-60 Cells (PMID 22002103)
- CASP2 protein affects the reaction [5-methylselenylmethyl-2'-deoxyuridine results in increased apoptotic process], in HL-60 Cells (PMID 22002103)
- CASP3 protein affects the reaction [5-methylselenylmethyl-2'-deoxyuridine results in increased apoptotic process], in HL-60 Cells (PMID 22002103)
- CASP8 protein affects the reaction [5-methylselenylmethyl-2'-deoxyuridine results in increased apoptotic process], in HL-60 Cells (PMID 22002103)
- CASP9 protein affects the reaction [5-methylselenylmethyl-2'-deoxyuridine results in increased apoptotic process], in HL-60 Cells (PMID 22002103)
- Quercetin inhibits the reaction [5-methylselenylmethyl-2'-deoxyuridine results in increased apoptotic process], in HL-60 Cells (PMID 22002103)
- 5-methylselenylmethyl-2'-deoxyuridine results in increased cell death, in Lung, Cell Line, Tumor (PMID 22002103)
- 5-methylselenylmethyl-2'-deoxyuridine results in increased cell death, in HCT116 Cells (PMID 22002103)
- 5-methylselenylmethyl-2'-deoxyuridine results in increased cell death, in Colon, Cell Line, Tumor (PMID 22002103)
- 5-methylselenylmethyl-2'-deoxyuridine results in increased cell death, in Jurkat Cells (PMID 22002103)
- 5-methylselenylmethyl-2'-deoxyuridine results in increased cellular response to DNA damage stimulus, in HL-60 Cells (PMID 22002103)
- 5-methylselenylmethyl-2'-deoxyuridine results in increased negative regulation of mitotic cell cycle, in HL-60 Cells (PMID 22002103)
- 1,2-Dihydroxybenzene-3,5-Disulfonic Acid Disodium Salt inhibits the reaction [5-methylselenylmethyl-2'-deoxyuridine results in increased reactive oxygen species biosynthetic process], in HL-60 Cells (PMID 22002103)
- 5-methylselenylmethyl-2'-deoxyuridine results in increased reactive oxygen species biosynthetic process, in HL-60 Cells (PMID 22002103)
- Acetylcysteine inhibits the reaction [5-methylselenylmethyl-2'-deoxyuridine results in increased reactive oxygen species biosynthetic process], in HL-60 Cells (PMID 22002103)
- Quercetin inhibits the reaction [5-methylselenylmethyl-2'-deoxyuridine results in increased reactive oxygen species biosynthetic process], in HL-60 Cells (PMID 22002103)
- 5-methylselenylmethyl-2'-deoxyuridine affects regulation of mitochondrial membrane potential, in HL-60 Cells (PMID 22002103)
- 5-methylselenylmethyl-2'-deoxyuridine results in increased release of cytochrome c from mitochondria, in HL-60 Cells (PMID 22002103)
